ints5 (ZFIN:ZDB-GENE-090908-2)
GO-CAM causal activity model. Organism: Danio rerio.

Annotated activities:
- ints5 acts causally upstream of or within regulation of RNA splicing [mutant phenotype: PMID 19605500]